D-myo-inositol (1,3,4)-trisphosphate biosynthesis

Organism: Mus musculus
Source: MouseCyc (gene list; steps from MetaCyc)

Steps:
1. D-myo-inositol (1,4,5)-trisphosphate + ATP => H+ + D-myo-inositol (1,3,4,5)-tetrakisphosphate + ADP (EC 2.7.1.127; 2.7.1.127-RXN)
   follows step 2
2. D-myo-inositol (1,3,4,5)-tetrakisphosphate + H2O => D-myo-inositol (1,4,5)-trisphosphate + phosphate (EC 3.1.3.62; 3.1.3.62-RXN)
3. D-myo-inositol (1,3,4,5)-tetrakisphosphate + H2O => D-myo-inositol (1,3,4)-trisphosphate + phosphate (EC 3.1.3.56; RXN-8730)
   follows step 1

Genes (5): Itpkb, Itpka, Itpkc, Inpp5j, Minpp1

Identifier: PWY-6364
Pathway class: Cyclitol Biosynthesis
Part of: superpathway of D-myo-inositol (1,4,5)-trisphosphate metabolism; superpathway of inositol phosphate compounds
Linked pathways: D-myo-inositol (1,4,5)-trisphosphate -> D-myo-inositol (1,4,5)-trisphosphate biosynthesis
Expected taxonomic range: Eukaryota
